Regulog: YdfD/YisV - Clostridia-1
Species: Clostridia-1
Database: RegPrecise 3
Biological process: Metabolite transport
Regulator family: GntR/MocR
Regulator type: Transcription factor
Regulation mode: repressor (activator)
Genomes: Clostridium beijerincki NCIMB 8052 (1 genes); Clostridium kluyveri DSM 555 (1 genes)
Most common sites: TGGTTGG-(17)-TGGTTGG, TGGTTGG-(17)-TGGATGG

Regulated gene orthologs, most conserved first:
- yisU (Hypothetical efflux transporter, LysE family): 2 of 2 genomes (Cbei_2084, CKL_2223)
